Protein N(pi)-phospho-L-histidine + Ascorbate <=> Protein histidine + L-Ascorbate 6-phosphate
KEGG reaction R07671

## Equation
Protein N(pi)-phospho-L-histidine + Ascorbate <=> Protein histidine + L-Ascorbate 6-phosphate

## Compounds
Ascorbate (C00072, C6H8O6)
Protein histidine (C00615, C7H8N4O2R2)
Protein N(pi)-phospho-L-histidine (C04261, C7H9N4O5PR2)
L-Ascorbate 6-phosphate (C16186, C6H9O9P)

## Substrate-product pairs
Ascorbate / L-Ascorbate 6-phosphate (RC00017)
Protein histidine / Protein N(pi)-phospho-L-histidine (RC03206)

## Pathways
Ascorbate and aldarate metabolism (map00053)
Metabolic pathways (map01100)
Microbial metabolism in diverse environments (map01120)

## Modules
Ascorbate degradation, ascorbate => D-xylulose-5P (M00550)

## Enzymes
protein-Npi-phosphohistidine---L-ascorbate phosphotransferase (EC 2.7.1.194)

## Orthologs
ascorbate PTS system EIIA or EIIAB component (ulaC, sgaA, K02821): E. coli ulaC
ascorbate PTS system EIIB component (ulaB, sgaB, K02822): E. coli ulaB
ascorbate PTS system EIIC component (ulaA, sgaT, K03475): E. coli ulaA

## Cross-references
RHEA: 42439
